Denofungin (USAN)
KEGG drug D03683

[Efficacy]
  Antibacterial, Antifungal

[Cross-references]
  CAS: 11056-13-6
  PubChem: 17397779
